EC 3.1.13.4: poly(A)-specific ribonuclease (BRENDA) (part 2 of 4)
Reaction: exonucleolytic cleavage of poly(A) to 5'-AMP

Nilsson, P.; Henriksson, N.; Niedzwiecka, A.; Balatsos, N.A.; Kokkoris, K.; Eriksson, J.; Virtanen, A. A multifunctional RNA recognition motif in poly(A)-specific ribonuclease with cap and poly(A) binding properties (2007), J. Biol. Chem., 282, 32902-32911.
Organisms: Homo sapiens
Substrates and products: poly(A) RNA + H2O -> 5'-AMP + ? (the RRM of PARN binds RNA)
Variants: E455/W456/W475A (severely defective in cap binding, active deadenylase); E455A (no defect in its cap binding); PARN(443-560/W456/W475A) mutant is severely defective in cap binding, has RNA binding properties; W456A (cap binding slightly affected); W475A (severely defective in cap binding)
Cloning: DNA fragment corresponding to amino acids 443-560 in the human PARN sequence cloned into pCR 2.1TOPO vector and subsequently subcloned into the pET19b vector, recombinant PARN or PARN mutants expressed in Escherichia coli strain BL21(DE3)
Purification: by metal affinity resin
Application: RRM motif of PARN harbors both poly(A) and cap binding properties, RRM plays an important role in PARN activity, i.e. recognition and dependence on both the cap structure and poly(A) tail during poly(A) hydrolysis. Trp475 plays an essential role in PARN cap recognition, whereas Glu455 and especially Trp456 play auxiliary roles. Cap binding is not essential for the hydrolytic activity of PARN. Cap and RNA-binding sites of the RRM are structurally and functionally separated from each other
Names used: PARN

Jonstrup, A.T.; Andersen, K.R.; Van, L.B.; Brodersen, D.E. The 1.4-.ANG. crystal structure of the S. pombe Pop2p deadenylase subunit unveils the configuration of an active enzyme (2007), Nucleic Acids Res., 35, 3153-3164.
Organisms: Schizosaccharomyces pombe
Protein: caf1 (O74856)
Substrates and products: poly(A) RNA + H2O -> 5'-AMP + ?
Metals and ions: Mg2+ (active site consists of two metal ions (MgA and MgB), residue D50 takes a central position by contacting both metal ions. MgA is also coordinated by E52 and D240, while D171 contacts MgB. Seven water molecules, three associated with MgA and four with MgB, complete the dual octahedral coordination spheres of the two ions); Mn2+ (Mn2+ together with Mg2+ creates a fast and non-specific enzyme)
Inhibitors (-): EDTA (activity is completely lost when the ions are removed from the wild-type enzyme by incubation with 10mM); Zn2+ (enzyme is inhibited by high zinc concentration with only two ions and 1mM Zn2+)
Variants: D50A (has no activity in the presence of 5mM Mg2+)
Crystal structure: Pop2p crystallized by the sitting drop vapour diffusion technique, to 1.4 A resolution by X-ray crystallography, crystals belong to the space group P212121, contains a fully conserved DEDDh active site
Cloning: wild-type and mutant proteins transformed into Escherichia coli Rosetta (DE3) or Rosetta (DE3) pLysS cells
Purification: Pop2p purified on Ni2+ column and by gel filtration, to homogeneity
Names used: Ccr4-Not complex; Pop2p deadenylase

Hilgers, V.; Teixeira, D.; Parker, R. Translation-independent inhibition of mRNA deadenylation during stress in Saccharomyces cerevisiae (2006), RNA, 12, 1835-1845.
Organisms: Saccharomyces cerevisiae
Substrates and products: MFA2pG mRNA + H2O -> ?
Inhibitors (-): stress like hyperosmolarity, heat shock, and glucose deprivation, inhibit the ability of Ccr4p/Pop2p/Notp to deadenylate mRNA
Variants: ccr4delta mutant strain, residual deadenylation is solely due to the Pan2p/Pan3p complex, the MFA2pG mRNA in the nonstressed ccr4delta cells is stabilized 2fold compared to the wild-type strain, difference in deadenylation rates with and without stress in the ccr4D strain is not as severe as in wild-type cells
Names used: Ccr4p/Pop2p/Notp complex

Rowlett, R.M.; Chrestensen, C.A.; Schroeder, M.J.; Harp, M.G.; Pelo, J.W.; Shabanowitz, J.; DeRose, R.; Hunt, D.F.; Sturgill, T.W.; Worthington, M.T. Inhibition of tristetraprolin deadenylation by poly(A) binding protein (2008), Am. J. Physiol. Gastrointest. Liver Physiol., 295, G421-G430.
Organisms: Mus musculus
Natural substrates and products: PARN protein levels are not appreciably altered by lipopolysaccharide stimulation in RAW264.7 macrophage cells
Inhibitors (-): neomycin (antibiotic neomycin B inhibits approximately 80% of PARN activity at a concentration of 10 microg/ml)
Source tissue: RAW-264.7 cell (mouse macrophage cell line)
Names used: deadenylase; PARN; poly(A) ribonuclease

Liu, W.F.; Zhang, A.; Cheng, Y.; Zhou, H.M.; Yan, Y.B. Allosteric regulation of human poly(A)-specific ribonuclease by cap and potassium ions (2009), Biochem. Biophys. Res. Commun., 379, 341-345.
Organisms: Homo sapiens
Natural substrates and products: PARN specifically degrades the mRNA poly(A) tails with a free 3'-hydroxyl group and releases 5'-AMP as the mononucleotide product; poly(A) RNA + H2O -> 5'-AMP + ? (deadenylation of mRNA)
Metals and ions: K+ (the binding of K+ to the entire RNA-recognition motif domain, which plays a central role in the allosteric communications of PARN regulation, leads to an increase of substrate-binding affinity but a decrease in the cooperativity of the substrate-binding site, while the binding of the cap analogue decreases both the catalytic efficiency and the substrate-binding affinity); Mg2+ (essential for PARN activity and stability)
Activators (+): K+ (allosteric activator of PARN and its truncated forms, optimal concentration is around 100 mM, with the increase of the K+ concentration, the enzyme reaches its Vmax at a much lower substrate concentration)
Inhibitors (-): cap analogue 7-methylguanosine(5')ppp(5')G (allosteric inhibitor of PARN in the presence of a physiological K+ concentration)
Specific activity: Vmax value is 0.30 micromol/min/micromol for the full-length enzyme at 25 mM K+; Vmax value is 0.36 micromol/min/micromol for the full-length enzyme at 50 mM K+; Vmax value is 0.42 micromol/min/micromol for the full-length enzyme at 100 mM K+; Vmax value is 0.42 micromol/min/micromol for the full-length enzyme at 200 mM K+
Subunits: dimer (multi-domain enzyme)
Molecular weight: 54000 Da (PARN (p54), residues 1-470); 62000 Da (PARN (p62), residues 1-540); 74000 Da (full-length PARN (p74))
pH optimum: 7 (assay at)
Temperature optimum: 30 °C (assay at)
Cloning: cloning and expression of full-length PARN and truncated forms p62 and p54
Purification: purification of full-length PARN and truncated forms p62 and p54
Names used: PARN; poly(A)-specific ribonuclease

Monecke, T.; Schell, S.; Dickmanns, A.; Ficner, R. Crystal structure of the RRM domain of poly(A)-specific ribonuclease reveals a novel m(7)G-cap-binding mode (2008), J. Mol. Biol., 382, 827-834.
Organisms: Homo sapiens
Protein: PARN (O95453)
Natural substrates and products: PARN interacts not only with the 3'-end of the mRNA but also with its 5'-end as PARN contains an RNA-recognition motif domain that specifically binds both the poly(A) tail and the 7-methylguanosine cap. The interaction of PARN with the 5'-cap of mRNAs stimulates the deadenylation activity and enhances the processivity of this reaction
Specific activity: the Kd value of the wild type PARN-RNA-recognition motif enzyme for 7-methylguanosine triphosphate is 6.94 microM
Variants: D478A (generated by site-directed mutagenesis, Kd value for 7-methylguanosine triphosphate is 20.0 microM); K454A (generated by site-directed mutagenesis, Kd value for 7-methylguanosine triphosphate is 20.03 microM); T458A (generated by site-directed mutagenesis, Kd value for 7-methylguanosine triphosphate is 30.58 microM)
Subunits: homodimer (gel filtration experiments show that the PARN-RNA-recognition motif domain predominantly exists as a monomer, but about 5% elute at a volume corresponding to a homodimer); monomer (gel filtration experiments show that the PARN-RNA-recognition motif domain predominantly exists as a monomer, but about 5% elute at a volume corresponding to a homodimer)
Crystal structure: crystal structure of the PARN-RNA-recognition motif domain (residues 445-540) with a bound 7-methylguanosine triphosphate nucleotide shows a remarkable conformational flexibility of the RNA-recognition motif domain, crystal structure is refined at a resolution of 2.1 A, protein folds into a three-stranded antiparallel beta-sheet that is flanked by one alpha-helix connecting beta-strands beta1 and beta2
Cloning: The PARN fragment comprising amino acids 445-540 is amplified from a human cDNA library and cloned into the expression vector, the glutathione S-transferase-PARN-RNA-recognition motif fusion protein is expressed in Escherichia coli BL21(DE3). PARN mutants are generated from the wild-type clone (pGEX-6P-1 PARN445-540) using a Site-Directed Mutagenesis Kit. SeMet-containing PARN-RNA-recognition motif is expressed in Escherichia coli.
Purification: Cell lysis is performed in a buffer containing 400 mM NaCl, 50 mM Tris/HCl, pH 8.0, 2 mM ethylenediaminetetraacetic acid and 2 mM dithiothreitol. The supernatant of the lysate is loaded onto a glutathione-Sepharose column and is eluted with lysis buffer containing 30 mM reduced glutathione. Glutathione S-transferase-PARN-RNA-recognition motif is incubated with protease and a final gel filtration is performed using a buffer containing 300 mM NaCl, 20 mM Tris/HCl, pH 8.0, and 2 mM DTT. PARN-RNA-recognition motif is concentrated to 8.8 mg/ml using a vivaspin concentrator, and 7-methylguanosine triphosphate is added in 6fold molar excess. SeMet-containing PARN-RNA-recognition motif purification is analogous, with the exception that the DTT concentration is elevated to 5 mM.
Names used: PARN; poly(A)-specific ribonuclease

Nagata, T.; Suzuki, S.; Endo, R.; Shirouzu, M.; Terada, T.; Inoue, M.; Kigawa, T.; Kobayashi, N.; Guentert, P.; Tanaka, A.; Hayashizaki, Y.; Muto, Y.; Yokoyama, S. The RRM domain of poly(A)-specific ribonuclease has a noncanonical binding site for mRNA cap analog recognition (2008), Nucleic Acids Res., 36, 4754-4767.
Organisms: Mus musculus
Protein: Parn (Q8VDG3)
Natural substrates and products: PARN is a divalent metal ion-dependent 3'-exonuclease that specifically catalyzes the 3'-5'-degradation of the single-stranded poly(A) tail of mRNA with a free 3'-hydroxyl group; PARN is one of the major mammalian 3'-specific exoribonucleases involved in the degradation of the mRNA poly(A)-tail and it is also involved in the regulation of translation in early embryonic development, it is the key enzyme involved in the deadenylation of mRNA in a cap-dependent manner; the interaction between PARN and the 7-methylguanosine cap of mRNA plays a key role in stimulating the rate of deadenylation; poly(A)-mRNA + H2O -> 5'-AMP
Metals and ions: PARN is a divalent metal ion-dependent 3'-exonuclease
Activators (+): PARN interacts with the 7-methylguanosine cap, which enhances its deadenylation activity
Specific activity: 10-mer poly(A) oligonucöleotide can not bind to the cap-binding site on PARN RNA-recognition motif; Kd value of 45 microM for the interaction between PARN RNA-recognition motif and 7-methylguanosine; PARN RRM has stronger affinity for the 7-methylguanosine than for the GpppG and GpppA cap analogs
Localisation: cytoplasm; nucleus
Variants: D471A (point mutation is introduced into the cap-binding domain usin site-directed mutagenesis kit, pull-down assay shows no significant impact on the cap-binding activity of PARN); K447A (point mutation is introduced into the cap-binding domain using site-directed mutagenesis kit, pull-down assay shows no significant impact on the cap-binding activity of PARN); K450A (point mutation is introduced into the cap-binding domain using site-directed mutagenesis kit, pull-down assay shows no significant impact on the cap-binding activity of PARN); W468L (point mutation is introduced into the cap-binding domain using site-directed mutagenesis kit, mutation significantly decreases the interaction between PARN RNA-recognition motif and the cap analog, the aromatic ring of W468 is directly responsible for the cap recognition and is a functionally critical residue for the cap-binding activity of PARN RNA-recognition motif)
Cloning: The DNA fragment encoding the cap-binding domain of PARN (residues 430-516) is amplified from a cDNA clone by PCR and is subcloned into pCR2.1. The cap-binding domain is expressed with a His6-tail, a protease cleavage site, a (Gly-Gly-Ser)2-Gly sequence at the N-terminus and a Ser-Gly-Pro-Ser-Ser-Gly sequence at the C-terminus. Deletion mutants of PARN that contain the cap-binding domain and its N- and/or C-terminal flanking regions, encoding residues 420-506, 420-516, 420-536, 430-506, 430-516 and 430-536, are amplified by PCR and subcloned into pET15b. Selected point mutations are introduced into the cap-binding domain (residues 430-516) using a site-directed mutagenesis kit. The wild type and mutant forms of the cap-binding domain of PARN are overexpressed in Escherichia coli.
Purification: The wild type and mutant forms of the cap-binding domain of PARN are overexpressed in Escherichia coli BL21(DE3) cells, harvested by centrifugation and suspended in 20 mM Tris-HCl buffer containing 1 M NaCl, 30 mM imidazole, 1 mM 1,4-DL-dithiothreitol, 0.1 mg/ml lysozyme, DNaseI and protease inhibitor cocktail, and lyse with a sonicator. Cell debris and inclusion bodies are removed by centrifugation. The supernatant is loaded on a Ni2+-NTA-agarose column and the proteins are eluted with 20 mM Tris-HCl, 1 M NaCl and 200 mM imidazole.; Unlabeled and [15N], [13C]-labeled PARN cap-binding domains used for NMR experiments are synthesized by the cell-free protein expression system. After reaction, proteins are isolated by Ni2+-affinity chromatography before removing of the His6-tag. Subsequent cation-exchange chromatography yields the purified cap-binding domain.
Names used: PARN; poly(A)-specific ribonuclease

Balatsos, N.A.; Vlachakis, D.; Maragozidis, P.; Manta, S.; Anastasakis, D.; Kyritsis, A.; Vlassi, M.; Komiotis, D.; Stathopoulos, C. Competitive inhibition of human poly(A)-specific ribonuclease (PARN) by synthetic fluoro-pyranosyl nucleosides (2009), Biochemistry, 48, 6044-6051.
Organisms: Homo sapiens
Protein: PARN (O95453)
Substrates and products: poly(A) + H2O => AMP
Inhibitors (-): 1-(3',4'-dideoxy-3'-fluoro-beta-D-glucopyranosyl) cytosine; 1-(3',4'-dideoxy-3'-fluoro-beta-D-glucopyranosyl)-N4-benzoyl cytosine; 9-(3',4'-dideoxy-3'-fluoro-beta-D-glucopyranosyl)-N6-benzoyl adenine; AMP; CMP; synthetic fluoro-pyranosyl nucleosides (synthetic nucleoside analogues bearing a fluoroglucopyranosyl sugar moiety and benzoyl-modified cytosine or adenine as a base can effectively inhibit human PARN)
Ki: 0.21 mM for 1-(3',4'-dideoxy-3'-fluoro-beta-D-glucopyranosyl)-N4-benzoyl cytosine (at pH 7.0, 30°C); 0.51 mM for 9-(3',4'-dideoxy-3'-fluoro-beta-D-glucopyranosyl)-N6-benzoyl adenine (at pH 7.0, 30°C); 0.645 mM for 1-(3',4'-dideoxy-3'-fluoro-beta-D-glucopyranosyl) cytosine (at pH 7.0, 30°C); 0.7 mM for CMP (at pH 7.0, 30°C); 1.6 mM for AMP (at pH 7.0, 30°C)
Molecular weight: 74000 Da (calculated)
Cloning: expressed as N-terminal His6-tagged polypeptide in Escherichia coli BL21(DE3)
Names used: PARN; poly(A)-specific ribonuclease

Balatsos, N.A.; Anastasakis, D.; Stathopoulos, C. Inhibition of human poly(A)-specific ribonuclease (PARN) by purine nucleotides: kinetic analysis (2009), J. Enzyme Inhib. Med. Chem., 24, 516-523.
Organisms: Homo sapiens
Substrates and products: poly(A) + H2O => AMP
Inhibitors (-): ADP (purine monophosphate (RMP) and diphosphate nucleotides (RDP) exhibit competitive inhibition, furthermore PARN does not discriminate whether there is ribose or deoxyribose in the nucleotides, Mg2+ releases the inhibition by RDPs and RTPs, but not by RMPs); AMP (purine monophosphate (RMP) and diphosphate nucleotides (RDP) exhibit competitive inhibition, furthermore PARN does not discriminate whether there is ribose or deoxyribose in the nucleotides, Mg2+ releases the inhibition by RDPs and RTPs, but not by RMPs); ATP (purine triphosphate nucleotides (RTP) behave as non-competitive inhibitors, furthermore PARN does not discriminate whether there is ribose or deoxyribose in the nucleotides, Mg2+ releases the inhibition by RDPs and RTPs, but not by RMPs); deoxyATP (purine triphosphate nucleotides (RTP) behave as non-competitive inhibitors, furthermore PARN does not discriminate whether there is ribose or deoxyribose in the nucleotides, Mg2+ releases the inhibition by RDPs and RTPs, but not by RMPs); deoxyGTP (purine triphosphate nucleotides (RTP) behave as non-competitive inhibitors, furthermore PARN does not discriminate whether there is ribose or deoxyribose in the nucleotides, Mg2+ releases the inhibition by RDPs and RTPs, but not by RMPs); GDP (purine monophosphate (RMP) and diphosphate nucleotides (RDP) exhibit competitive inhibition, furthermore PARN does not discriminate whether there is ribose or deoxyribose in the nucleotides, Mg2+ releases the inhibition by RDPs and RTPs, but not by RMPs); GMP (purine monophosphate (RMP) and diphosphate nucleotides (RDP) exhibit competitive inhibition, furthermore PARN does not discriminate whether there is ribose or deoxyribose in the nucleotides, Mg2+ releases the inhibition by RDPs and RTPs, but not by RMPs); GTP (purine triphosphate nucleotides (RTP) behave as non-competitive inhibitors, furthermore PARN does not discriminate whether there is ribose or deoxyribose in the nucleotides, Mg2+ releases the inhibition by RDPs and RTPs, but not by RMPs); purine nucleotides (purine triphosphate nucleotides (RTP) behave as non-competitive inhibitors while purine monophosphate (RMP) and diphosphate nucleotides (RDP) exhibit competitive inhibition, furthermore PARN does not discriminate whether there is ribose or deoxy-ribose in the nucleotides, Mg2+ releases the inhibition by RDPs and RTPs, but not by RMPs)
Ki: 0.5 mM for ADP (at pH 7.0, 30°C); 1.6 mM for AMP (at pH 7.0, 30°C); 2 mM for deoxyGTP (at pH 7.0, 30°C); 2.8 mM for GDP (at pH 7.0, 30°C); 2.8 mM for deoxyATP (at pH 7.0, 30°C); 3.2 mM for ATP (at pH 7.0, 30°C); 3.3 mM for GTP (at pH 7.0, 30°C); 4.5 mM for GMP (at pH 7.0, 30°C)
Molecular weight: 74000 Da (calculated)
Cloning: expressed as N-terminal His6-tagged polypeptide in Escherichia coli BL21(DE3)
Names used: PARN; poly(A)-specific ribonuclease

Niedzwiecka, A.; Lekka, M.; Nilsson, P.; Virtanen, A. Global architecture of human poly(A)-specific ribonuclease by atomic force microscopy in liquid and dynamic light scattering (2011), Biophys. Chem., 158, 141-149.
Organisms: Homo sapiens
Protein: CNOT6L (Q96LI5)
Natural substrates and products: Poly(A)-specific ribonuclease is a eukaryotic enzyme that efficiently degrades mRNA poly(A) tails
Metals and ions: K+ (required); Mg2+ (required)
Subunits: x * 76200, His-tagged full-length enzyme, SDS-PAGE; dimer (2 * 17000, SDS-PAGE, dimerization of enzyme fragment PARN(443-560)); the human enzyme is composed of at least three functional domains, i.e. the catalytic nuclease domain and two RNA binding domains, the R3H and the RNA recognition motif, respectively, detailed analysis of the global architecture of the human enzyme and dimensions of the full-length protein at subnanometer resolution, by atomic force microscopy imaging, overview
Molecular weight: 17000 Da (2 * 17000, SDS-PAGE, dimerization of enzyme fragment PARN(443-560)); 37000 Da (dimerization of enzyme fragment PARN(443-560), gel filtration); 76200 Da (x * 76200, His-tagged full-length enzyme, SDS-PAGE)
Cloning: His-tagged full-length enzyme, comprising residues 1-639, and His-tagged enzyme fragment, PARN(443-560), containing the RNA recognition motif with a 50 amino acids long C-terminal tail, comprising residues 443-560, are expressed in Escherichia coli strain BL21(DE3)
Purification: recombinant His-tagged full-length enzyme and His-tagged enzyme fragment from Escherichia coli strain BL21(DE3)
Names used: PARN; poly(A)-specific ribonuclease

Wang, H.; Morita, M.; Yang, X.; Suzuki, T.; Yang, W.; Wang, J.; Ito, K.; Wang, Q.; Zhao, C.; Bartlam, M.; Yamamoto, T.; Rao, Z. Crystal structure of the human CNOT6L nuclease domain reveals strict poly(A) substrate specificity (2010), EMBO J., 29, 2566-2576.
Organisms: Homo sapiens
Reaction and mechanism: exonucleolytic cleavage of poly(A) to 5'-AMP (catalytic mechanism for CNOT6L 3'-5' deadenylation involving a pentacovalent phosphate transition, overview)
Natural substrates and products: the nuclease domain of CNOT6L exhibits full Mg2+-dependent deadenylase activity with strict poly(A) RNA substrate specificity. The active site of CNOT6L recognizes the RNA substrate through its negatively charged surface
Substrates and products: full-length CNOT6L shows 3'-5' deadenylase activity, the enzyme exhibits a molecular deadenylase mechanism involving a pentacovalent phosphate transition. The 3'-5' deadenylase activity of the CNOT6L catalytic domain alone for poly(A) RNA substrates appears to be increased with 7 nucleotides at the 5' end, or reduced with 25 nucleotides at the 5' end, substrate specificity, overview
Metals and ions: Mg2+ (the deadenylase activity of CNOT6L is strictly dependent on the presence of Mg2+)
Localisation: nucleus
Variants: D489A (site-directed mutagenesis, active site mutant, inactive mutant); E240A (site-directed mutagenesis, active site mutant, inactive mutant); F484A (site-directed mutagenesis, active site mutant, not expressable in Escherichia coli); H529A (site-directed mutagenesis, active site mutant, inactive mutant); L197A (site-directed mutagenesis, active site mutant, not expressable in Escherichia coli); L216A (site-directed mutagenesis, active site mutant, not expressable in Escherichia coli); L414A (site-directed mutagenesis, active site mutant, not expressable in Escherichia coli); N412A (site-directed mutagenesis, active site mutant, not expressable in Escherichia coli); P365A (site-directed mutagenesis, active site mutant, not expressable in Escherichia coli); P365A/F484A (site-directed mutagenesis, active site mutant, not expressable in Escherichia coli); P365A/N412A/F484A (site-directed mutagenesis, active site mutant, not expressable in Escherichia coli)
Subunits: x * 45000, recombinant CNOT6L nuclease domain, SDS-PAGE
Molecular weight: 45000 Da (x * 45000, recombinant CNOT6L nuclease domain, SDS-PAGE)
pH optimum: 7.4 (assay at)
Temperature optimum: 37 °C (assay at)
Crystal structure: purified recombinant CNOT6L nuclease domain in complex with AMP and poly(A) DNA, hanging drop vapour diffusion method, 0.001 ml of protein solution, containing 15 mg/ml protein and 1 mM DTT, is mixed with 0.001 ml of reservoir solution and equilibrated over 300 ml reservoir solution, containing 0.1 M HEPES, pH 7.5, 1.1 M ammonium tartrate, and 0.2 M NDSB-201, at 16°C, X-ray diffraction structure determination and analysis at 1.94-2.44 A resolution
Cloning: expression of wild-type and mutants of the truncated catalytic domain of human CNOT6L, residues 158-555, in Escherichia coli
Purification: recombinant wild-type and mutant E240A, D489A, and H529A CNOT6L nuclease domains from Escherichia coli
Names used: CNOT6L nuclease; the enzyme belongs to the EEP family adopts a complete alpha/beta sandwich fold typical of hydrolases with highly conserved active site residues similar to APE1

Utter, C.J.; Garcia, S.A.; Milone, J.; Bellofatto, V. Poly(A)-specific ribonuclease (PARN-1) function in stage-specific mRNA turnover in Trypanosoma brucei (2011), Eukaryot. Cell, 10, 1230-1240.
Organisms: Trypanosoma brucei, Trypanosoma brucei Lister 427
Protein: genes PARN-1, PARN-2, and PARN-3 [Trypanosoma brucei, Trypanosoma brucei Lister 427]
Substrates and products: isozyme PARN-1 degrades RNA-A60. No activity with RNA-A60 with a 22-heteronucleotide sequence added 3' to the poly(A) tail of RNA-A60 as substrate [Trypanosoma brucei, Trypanosoma brucei Lister 427]
Metals and ions: K+ (required) [Trypanosoma brucei]; Mg2+ (required) [Trypanosoma brucei]
Inhibitors (-): a poly(A) competitor inhibits RNA-A60 deadenylation by isozyme PARN-1, whereas a poly(C) competitor has no effect on RNA-A60 deadenylation [Trypanosoma brucei]
Function: physiological function (PARN-1 is an active deadenylase, PARN-1 is nonessential for parasite viability) [Trypanosoma brucei]
Localisation: cytoplasm [Trypanosoma brucei]; mitochondrion [Trypanosoma brucei]
Source tissue: 29-13 cell (from Procyclic parasites overexpressing PARN-1) [Trypanosoma brucei]; Trypanosomatids possess three different PARN genes, PARN-1, -2, and -3, each of which is expressed at the mRNA level in two life-cycle stages of the human parasite Trypanosoma brucei [Trypanosoma brucei]
Variants: Cells overexpressing gene PARN-1 have increased deadenylase activity, overexpression of gene PARN-1 leads to PARN-1 affecting the steady-state level and decay rates of at least four different procyclic mRNAs. Depletion of all three PARNs, PARN-1, PARN-2, and PARN-3, using RNA interference in procyclic and bloodstream-form parasites, neither growth rates nor gross morphology are affected in PARN-depleted procyclic forms, and growth rates are only slightly reduced to 90% of control rates in PARN-depleted BF parasites. Following depletion of PARN-1 protein using PARN-1-specific antibodies, RNA-A60 degradation is abolished [Trypanosoma brucei]
pH optimum: 7.6 (assay at) [Trypanosoma brucei]
Temperature optimum: 37 °C (assay at) [Trypanosoma brucei]
Cloning: expression of the GST-tagged C-terminal 133 amino acids of the PARN-1 open reading, cloned into the pGEX-6P-1 bacterial expression vector, in Escherichia coli strain BL21 [Trypanosoma brucei]
Purification: recombinant GST-tagged C-terminal 133 amino acids of the PARN-1 from Escherichia coli strain BL21 [Trypanosoma brucei]
Names used: adenosine-specific exonuclease [Trypanosoma brucei]; PARN-1 [Trypanosoma brucei]; poly(A)-specific ribonuclease [Trypanosoma brucei]; poly(A)-specific RNase [Trypanosoma brucei]

He, G.J.; Liu, W.F.; Yan, Y.B. Dissimilar roles of the four conserved acidic residues in the thermal stability of poly(a)-specific ribonuclease (2011), Int. J. Mol. Sci., 12, 2901-2916.
Organisms: Homo sapiens
Protein: PARN (O95453)
Substrates and products: active site structure, modelling, overview
Metals and ions: Mg2+ (required, the active site of PARN contains four conserved acidic amino acid residues, D28, E30, D292 and D382, the latter being the most important, that coordinate two Mg2+ ions and are essential for the catalytic activity. These acidic residues form a negative charge cave that can bind with two Mg2+ ions. Cofactor Mg2+ is also important to PARN stability against inactivation induced by heat treatment, but promotes thermal aggregation at high temperatures. Mg2+ significantly decreases the rate but increases the aggregate size of the 54 kDa wild-type enzyme in a concentration-dependent manner. The metal cofactor binding or mutation induces changes in the microenvironments around Trp residues)
Function: alterations in the active site structure by metal binding or mutations might lead to a global conformational change of the enzyme PARN molecule; physiological function (poly(A)-specific ribonuclease is involved in the mRNA decay regulation by specifically catalyzing the shortening of the 3'-end poly(A) tail)
Variants: D28A (site-directed mutagenesis, structure comparison to the wild-type enzyme, the mutant shows unaltered ellipticity); D292A (site-directed mutagenesis, structure comparison to the wild-type enzyme, the mutant shows unaltered ellipticity); D382A (site-directed mutagenesis, structure comparison to the wild-type enzyme, the mutant shows slightly decreased ellipticity); E30A (site-directed mutagenesis, structure comparison to the wild-type enzyme, the mutant shows significantly decreased ellipticity)
Subunits: the full length PARN enzyme contains three well-defined domains: the catalytic domain, the R3H domain, and the RNA-recognition motif, RRM
Thermal stability: 45-55 °C (thermal stability and aggregation kinetic parameters, the aggregation is dominated by a first-order kinetics, increase in t0 and the decrease in k implies that Mg2+ can inhibit the rate of enzyme aggregation, overview. Cofactor Mg2+ is also important to PARN stability against inactivation induced by heat treatment, but promotes thermal aggregation at high temperatures. Mg2+ significantly decreases the rate but increases the aggregate size of the 54 kDa wild-type enzyme in a concentration-dependent manner. Effect of mutations on the Mg2+-dependent enzyme thermal aggregation, overview)
Names used: poly(A)-specific ribonuclease belongs to the DEDD superfamily of 3'-exonucleases; PARN; poly(A)-specific ribonuclease

Henriksson, N.; Nilsson, P.; Wu, M.; Song, H.; Virtanen, A. Recognition of adenosine residues by the active site of poly(A)-specific ribonuclease (2010), J. Biol. Chem., 285, 163-170.
Organisms: Homo sapiens
Protein: gene PARN
Substrates and products: synthesis of RNA substrates A5 to A20, G20, C20, U20, AAA, GGG, CCC, UUU, AXX, XXA, XAX, AXA, AAX, and XAA, where X denotes G, C, or U, and usage of commercial substrate, a 44-nucleotide heteropolymeric RNA, with sequence 5'-CCA UCU CAU CCC UGC GUG UCC CAU CUG UUC CCU CCC UGU CUC AG-3', substrate specificity of the recombinant enzyme, overview. The active site of PARN per se harbors specificity for recognition of adenosine
Metals and ions: Mg2+ (required)
Function: the active site of PARN per se harbors specificity for recognition of adenosine
Variants: L291A (site-directed mutagenesis, activity and kinetics with RNA substrates compared to the wild-type enzyme); M425A (site-directed mutagenesis, activity and kinetics with RNA substrates compared to the wild-type enzyme)
pH optimum: 7 (assay at)
Temperature optimum: 30 °C (assay at)
Cloning: gene PARN, expression of His-tagged enzyme in Escherichia coli strain Bl21(DE3)
Purification: recombinant His-tagged enzyme from Escherichia coli strain BL21(DE3) by affinity chromatography
Names used: PARN; poly(A)-specific ribonuclease

Maragozidis, P.; Karangeli, M.; Labrou, M.; Dimoulou, G.; Papaspyrou, K.; Salataj, E.; Pournaras, S.; Matsouka, P.; Gourgoulianis, K.I.; Balatsos, N.A. Alterations of deadenylase expression in acute leukemias: evidence for poly(A)-specific ribonuclease as a potential biomarker (2012), Acta Haematol., 128, 39-46.
Organisms: Homo sapiens
Source tissue: acute lymphoblastic leukemia cell; acute myeloid leukemia cell
Post-translational modification: phosphoprotein (in leukemic cells from patients with acute lymphoblastic leukemia, a significant amount of poly(A)-specific ribonuclease is phosphorylated)
Application: medicine (leukemic cells from patients with acute lymphoblastic leukemia and acute myeloid leukemia display altered expression for CNOT6, CNOT6L, CNOT7 deadenylase and poly(A)-specific ribonuclease with most significant alterations for poly(A)-specific ribonuclease and CNOT7 mRNA levels. In acute lymphoblastic leukemia, a significant amount of poly(A)-specific ribonuclease is phosphorylated)
Names used: PARN

He, G.J.; Zhang, A.; Liu, W.F.; Yan, Y.B. Distinct roles of the R3H and RRM domains in poly(A)-specific ribonuclease structural integrity and catalysis (2013), Biochim. Biophys. Acta, 1834, 1089-1098.
Organisms: Homo sapiens
Protein: PARN (O95453)
Substrates and products: (A)6 + H2O -> 5'-AMP + ?; poly(A) + H2O -> 5'-AMP + ? (average substrate length about 200 A)
kcat: 0.65 s-1 for Poly(A) (residues 1-446 with the deletion of the R3H domain, pH 7.0, temperature not specified in the publication); 1.1 s-1 for Poly(A) (residues 1-520 with the deletion of the R3H domain, pH 7.0, temperature not specified in the publication); 5.6 s-1 for Poly(A) (N-terminal fragment residues 1-446, pH 7.0, temperature not specified in the publication); 7.6 s-1 for Poly(A) (N-terminal fragment residues 1-520, pH 7.0, temperature not specified in the publication)
Function: physiological function (the R3H domain has the ability to bind various oligonucleotides at the micromolar level with no oligo(A) specificity. The removal of the R3H domain dissociates poly(A)-specific ribonuclease into monomers, which still possess the RNA-binding ability and catalytic functions. The removal of the R3H domain does not affect the catalytic pattern of poly(A)-specific ribonuclease. Both R3H domain and RNA-recognition motif domain RRM may be essential for the high affinity of long poly(A) substrate, but the R3H domain does not contribute to the substrate recognition. Compared to the RRM domain, the R3H domain plays a more important role in the structural integrity of the dimeric poly(A)-specific ribonuclease)
Variants: construction of deletion mutants, i.e. expression of the N-terminal fragment residues 1-540, the N-terminal fragment residues 1-520, the N-terminal fragment residues 1-470, the N-terminal fragment residues 1-446, residues 1-520 with the deletion of the R3H domain, residues 1-446 with the deletion of the R3H domain. N-terminal fragment residues 1-446, residues 1-520 with the deletion of the R3H domain, residues 1-446 with the deletion of the R3H domain display 30.9%, 5.9% and 2.5% of the catalytic efficiency of the N-terminal fragment residues 1-520, respectively